gibberellin inactivation II (methylation)

Organism: Arabidopsis thaliana
Source: AraCyc 15.0

Identifier: PWY-6477
Synonyms: gibberellin carboxymethylation; gibberellin methylation
Pathway class: Gibberellin Degradation; Gibberellin Inactivation; Metabolic Clusters
Linked pathways: gibberellin A9 -> gibberellin biosynthesis I (non C-3, non C-13 hydroxylation); gibberellin A34 -> gibberellin inactivation I (2β-hydroxylation); gibberellin A4 -> gibberellin biosynthesis I (non C-3, non C-13 hydroxylation); gibberellin A20 -> gibberellin biosynthesis III (early C-13 hydroxylation)
Evidence: experimental
References: PMID 17220201

Summary:
General Background

At the time of this review, over 130 fully characterized gibberellins (starting with GA1 [PMID 5638147]) have been identified in more than a hundred vascular plant species, seven bacteria and seven fungi [PMID 11986764]. Of these gibberellins only a few have biological activity. Many of the GAs identified early in the history of the discovery of these hormones are the ones which possess the highest biological activity. These include GA1, GA3, GA4, GA5, GA6 and GA7. GA1 is the most active GA for stem elongation in Zea mays and Pisum sativum, while GA4 is the most active GA in Cucurbitaceae and in Arabidopsis thaliana. GA3 (gibberellic acid), on the other hand, has been identified in more than 40 plants and is the major GA in the fungus Gibberella fujikuroi. GA3 is used commercially to promote seed germination, stem elongation and fruit growth [PMID 12475622].

Gibberellins are diterpenes which, in higher plants, are synthesized in the plastids from glyceraldehyde-3-phosphate and pyruvate via the isopentenyl diphosphate (IPP). They all have either 19 or 20 carbon units grouped into either four or five ring systems (see C20 skeleton and C19 skeleton, respectively). 

Active gibberellins show many physiological effects, each depending on the type of gibberellin present as well as the species of plant. Some of the physiological processes stimulated by gibberellins are: i) stimulation of stem elongation by stimulating cell division and elongation, ii) stimulation of bolting/flowering in response to long days, iii) interruption of seed dormancy in plants requiring stratification or light to induce germination, iv) stimulation of enzyme production (α-amylases) in germinating cereal grains for mobilization of seed reserves, v) induction of maleness in dioecious flowers (sex expression), vi) parthenocarpic (seedless) fruit development, and vii) delay of senescence in leaves and citrus fruits.

Given the important roles that GAs play in plant growth and development, several levels of regulation are used to carefully control the level and types of bioactive GAs present in various tissues. Direct chemical modifications to gibberellins including oxidation (see gibberellin inactivation I (2β-hydroxylation), ([PMID 12481092, 10200325], et al.)), epoxidation (see gibberellin inactivation III (epoxidation) (PlantCyc)) and methylation (this pathway) [PMID 17220201] may be used to reduce the levels of bioactive GAs.

About This Pathway

Gibberellin methylation is believed to inactivate bioactive GAs and to lead to their further catabolism [PMID 17220201]. The existence of this pathway is supported by the identification of two enzymes from Arabidopsis, GAMT1 and GAMT2, that can catalyze GA methylation in vitro [PMID 17220201]. Although no methylated forms of GA have been detected in Arabidopsis plants to date, over-expression of the enzymes reduced the levels of active GAs while a gamt1 gamt2 double mutant had elevated levels of bioactive GAs arguing that these enzymes do play a role in gibberellin metabolism in vivo. In addition, there is evidence for the existence of methylated GAs as these have been observed in at least one plant species, namely, the fern Lygodium circinatum [PMID 12226326]. Although gibberellins are produced by a number of fungi (for example, see gibberellin biosynthesis IV (Gibberella fujikuroi)) and bacteria, there is no evidence to date of GA methyl ester formation in these species, and it may be unlikely to occur in organisms where GA does not play a role as an endogenous signaling molecule that needs to be selectively inactivated [PMID 19560174].

Several lines of evidence suggest that GA methyl esters are not biologically active. Importantly, direct application of exogenous GA methyl esters are not nearly as effective at inducing GA-mediated biological responses as non-methylated GAs in several plant species including Arabidopsis thaliana [PMID 9701576]. In addition, the putative GA receptor in rice, GID1, does not bind to GA methyl esters significantly [PMID 16193045]. On the other hand, in some assays, methyl or dimethyl-GAs appear to cause biological responses [PMID 12226326]. It is possible that specific GA methyl esters will have different biological activities in different species.

The role of GA methylation in various plant processes will also depend on the tissues and organs in which this process occurs. In Arabidopsis, expression of the two GA carboxymethyl transferases is largely limited to siliques during the later stages of development indicating that methylation of GAs might play a limited role in other GA-regulated processes that occur in other organs or in different developmental stages [PMID 17220201]. Additional studies on different plant species will reveal if expression during seed development is a generalized trend or if this expression pattern is limited to Arabidopsis thaliana.

Several other plant hormones including jasmonic acid and salicylic acid may be reversibly methylated and later demethylated to be reactivated. There is no evidence to date that GA methyl esters can be cleaved by methylesterases, but, it is interesting to note that the GID1 receptor in rice is part of the superfamily that includes the methyl salicylate and methyl jasmonate methylesterases [PMID 17220201, 16193045].

Reactions in order:
1. S-adenosyl-L-methionine + gibberellin A20 => methyl gibberellin A20 + S-adenosyl-L-homocysteine (EC 2.1.1; RXN-11360)
   enzyme: GA20 carboxyl methyltransferase, encoded by AT4G26460.2; evidence: computational
   enzyme: GA20 carboxyl methyltransferase, encoded by GAMT1 (AT4G26420.1); evidence: experimental, PMID 17220201
2. S-adenosyl-L-methionine + gibberellin A34 => methyl gibberellin A34 + S-adenosyl-L-homocysteine (EC 2.1.1; RXN-11384)
   enzyme: GA4 carboxyl methyltransferase, encoded by GAMT2 (AT5G56300.1); evidence: experimental, PMID 17220201
3. S-adenosyl-L-methionine + gibberellin A9 => methyl gibberellin A9 + S-adenosyl-L-homocysteine (EC 2.1.1.275; RXN-11358)
   enzyme: GA9 carboxyl methyltransferase, encoded by GAMT2 (AT5G56300.1); Km gibberellin A9 1.9 µM; evidence: experimental, PMID 17220201. Note: The enzyme had a Kcat of 1.8 x 10^-3 s^-1 and a Kcat / Km of 0.9 nM^-1 s^-1 [PMID 17220201].
   enzyme: GA9 carboxyl methyltransferase, encoded by GAMT1 (AT4G26420.1); activated by ammonium, K+; inhibited by Fe3+, Fe2+, Cu2+, Zn2+; Km gibberellin A9 15.8 µM; evidence: experimental, PMID 17220201. Note: The enzyme had a Kcat of 2.6 x 10^-2 s^-1 and a Kcat / Km of 1.6 nM^-1 s^-1 [PMID 17220201].
   enzyme: GA9 carboxyl methyltransferase, encoded by AT4G26460.2; evidence: computational
4. S-adenosyl-L-methionine + gibberellin A4 => methyl gibberellin A4 + S-adenosyl-L-homocysteine (EC 2.1.1.276; RXN-11359)
   enzyme: GA4 carboxyl methyltransferase, encoded by GAMT1 (AT4G26420.1); Km gibberellin A4 5.4 µM; evidence: experimental, PMID 17220201. Note: The enzyme had a Kcat of 1.0 x 10^-2 s^-1 and a Kcat / Km of 1.8 nM^-1 s^-1 [PMID 17220201].
   enzyme: GA4 carboxyl methyltransferase, encoded by GAMT2 (AT5G56300.1); activated by Cu2+, Zn2+; inhibited by Fe3+; Km gibberellin A4 5.9 µM; evidence: experimental, PMID 17220201. Note: The enzyme had a Kcat of 1.5 x 10^-3 s^-1 and a Kcat / Km of 0.2 nM^-1 s^-1 [PMID 17220201].
   enzyme: GA4 carboxyl methyltransferase, encoded by AT4G26460.2; evidence: computational

Genes (3): AT4G26460, GAMT1, GAMT2
